Organism: Brucella anthropi (strain ATCC 49188 / DSM 6882 / CCUG 24695 / JCM 21032 / LMG 3331 / NBRC 15819 / NCTC 12168 / Alc 37) (Ochrobactrum anthropi)

Member: D-apionate lactonase, gene apnL (Oant_3059), UniProt A6X3G3, EC 3.1.1.115
  D-apionolactone + H2O = D-apionate + H(+) [RHEA:57064] PMID:29867142
  Function: Involved in catabolism of D-apiose. Hydrolyzes D-apionolactone to D-apionate.
  Evidence for the pathway: experimental (PMID:29867142)

Pathway: Carbohydrate metabolism in Brucella anthropi (strain ATCC 49188 / DSM 6882 / CCUG 24695 / JCM 21032 / LMG 3331 / NBRC 15819 / NCTC 12168 / Alc 37) (Ochrobactrum anthropi).
